Amino acid metabolism: Cysteine and Methionine metabolism in Phaeodactylum tricornutum CCAP 1055/1
Subsystem of iLB1027_lipid, a genome-scale metabolic model of Phaeodactylum tricornutum CCAP 1055/1. It holds 28 reactions and 24 genes.

- O-Acetyl-L-serine + Hydrogen sulfide => Acetate + L-Cysteine in the mitochondria. Cysteine synthase, mitochondria (EC 2.5.1.47, 2.5.1.65), encoded by cysK.
- Acetyl-CoA + L-Serine => O-Acetyl-L-serine + CoA in the chloroplast. Serine O-acetyltransferase (EC 2.3.1.30), encoded by PHATRDRAFT_13476. Rhea 24560, 24563; KEGG R00586; MetaNetX MNXR104275.
- O-Acetyl-L-serine + Hydrogen sulfide => Acetate + L-Cysteine in the chloroplast. Cysteine synthase (EC 2.5.1.47, 2.5.1.65), encoded by PHATRDRAFT_draft542 or CysK. Rhea 14829, 14831; KEGG R00897; MetaNetX MNXR97007.
- L-Cystathionine + H2O => L-Homocysteine + Ammonium + Pyruvate in the mitochondria. Cystathionine beta-lyase (EC 4.4.1.8), encoded by PHATRDRAFT_14962.
- 5-Methylthio-D-ribose + ATP => 5-Methylthio-5-deoxy-D-ribose 1-phosphate + ADP + H+ in the cytosol. 5-methylthioribose kinase (EC 2.7.1.100), encoded by PHATRDRAFT_23811. Rhea 22315, 22312; KEGG R04143; MetaNetX MNXR101760.
- 5-Methylthio-5-deoxy-D-ribose 1-phosphate => 5-Methylthio-5-deoxy-D-ribulose 1-phosphate in the cytosol. 5-methylthioribose-1-phosphate isomerase (EC 5.3.1.23), encoded by PHATRDRAFT_23811. Rhea 19991, 19992; KEGG R04420; MetaNetX MNXR101759.
- 5-Methylthio-5-deoxy-D-ribulose 1-phosphate => 2,3-diketo-5-methylthio-1-phosphopentane + H2O in the cytosol. 5-Methylthio-5-deoxy-D-ribulose 1-phosphate dehydratase (EC 4.2.1.109), encoded by PHATRDRAFT_31147. Rhea 15550, 15549; KEGG R07392; MetaNetX MNXR125830.
- 2,3-diketo-5-methylthio-1-phosphopentane + H2O => 1,2-Dihydroxy-5-(methylthio)pent-1-en-3-one + Phosphate in the cytosol. Enolase-phosphatase E1 (EC 3.1.3.77), encoded by PHATRDRAFT_31147. Rhea 21702, 21700; KEGG R07395; MetaNetX MNXR126089.
- 1,2-Dihydroxy-5-(methylthio)pent-1-en-3-one + O2 => 2-keto-4-methylthiobutyrate + Formate + 2 H+ in the cytosol. 1;2-dihydroxy-3-keto-5-methylthiopentene dioxygenase (EC 1.13.11.54), encoded by PHATRDRAFT_25000. Rhea 24507, 24505; KEGG R07364; MetaNetX MNXR95227.
- 2-keto-4-methylthiobutyrate + L-Glutamate <=> 2-Oxoglutarate + L-Methionine in the cytosol. 2-keto-4-methylthiobutyrate transamination (EC 2.6.1.57, 2.6.1.5), encoded by PHATRDRAFT_51609. Rhea 25799, 25797; KEGG R07396; MetaNetX MNXR95923.
- 2-Oxoglutarate + L-Cysteine <=> L-Glutamate + Mercaptopyruvate in the cytosol. Cysteine transaminase (EC 2.6.1.3, 2.6.1.1), encoded by PHATRDRAFT_43315. Rhea 17444, 17442; KEGG R00896, R00895; MetaNetX MNXR96990.
- Hydrogen cyanide + Mercaptopyruvate => Pyruvate + Thiocyanate in the cytosol. 3-mercaptopyruvate sulfurtransferase (EC 2.8.1.2), encoded by PHATRDRAFT_17215 or PHATRDRAFT_14802.
- ATP + H2O + L-Methionine => S-Adenosyl-L-methionine + Phosphate + Diphosphate in the cytosol. Methionine adenosyltransferase (EC 2.5.1.6), encoded by PHATRDRAFT_draft913. Rhea 21082, 21081; KEGG R00177; MetaNetX MNXR101407.
- S-Adenosyl-L-methionine => 1-Aminocyclopropane-1-carboxylate + 5-Methylthioadenosine + H+ in the cytosol. 1-aminocyclopropane-1-carboxylate synthase (EC 4.4.1.14), encoded by PHATRDRAFT_19699. Rhea 21747, 21744; KEGG R00179; MetaNetX MNXR95394.
- 1-Aminocyclopropane-1-carboxylate + L-Ascorbate + O2 => CO2 + Hydrogen cyanide + Dehydroascorbate + Ethylene + 2 H2O in the cytosol. Aminocyclopropanecarboxylate oxidase, encoded by PHATRDRAFT_45605.
- S-Adenosyl-L-methionine + 2-hydroxy-4-methylthiobutyrate => S-Adenosyl-L-homocysteine + 4-dimethylsulfonio-2-hydroxybutanoate in the cytosol. Dimethylsulfonio-2-hydroxybutyrate S-methyltransferase, no gene assigned.
- S-Adenosyl-L-homocysteine + H2O <=> Adenosine + L-Homocysteine in the cytosol. Adenosylhomocysteinase (EC 3.3.1.1), encoded by PHATRDRAFT_18319. Rhea 21708, 21710; KEGG R00192; MetaNetX MNXR95492.
- 5-Methyltetrahydrofolate + L-Homocysteine <=> L-Methionine + 5,6,7,8-Tetrahydrofolate in the cytosol. Methionine synthase (EC 2.1.1.13), encoded by PHATRDRAFT_28056. Rhea 11173, 11175; KEGG R00946; MetaNetX MNXR101481.
- L-Homocysteine + L-Serine => L-Cystathionine + H2O in the cytosol. Cystathionine beta synthase (EC 4.2.1.22), encoded by Cbs. Rhea 10113, 10115; KEGG R01290; MetaNetX MNXR97019.
- L-Cystathionine + H2O => 2-Oxobutanoate + L-Cysteine + Ammonium in the cytosol. Cystathionine g lyase (EC 4.4.1.1), encoded by PHATRDRAFT_15917. Rhea 14008, 14006; KEGG R01001; MetaNetX MNXR97012.
- 4-dimethylsulfonio-2-hydroxybutanoate + H2O + 2 NAD+ => CO2 + 3-(dimethylsulfonio)propanoate + 2 H+ + 2 NADH in the cytosol. Dimethylsulfoniopropinoate synthase, no gene assigned.
- 2-keto-4-methylthiobutyrate + H+ + NADH <=> 2-hydroxy-4-methylthiobutyrate + NAD+ in the cytosol. 4-Methylthio-2-oxobutanoate reductase, no gene assigned.
- 5-Methylthioadenosine + H2O => 5-Methylthio-D-ribose + Adenine in the mitochondria. Methylthioadenosine nucleosidase - adenosylhomocysteine nucleosidase (EC 3.2.2.16, 3.2.2.9), encoded by PHATRDRAFT_14626.
- Acetyl-CoA + L-Homoserine <=> O Acetyl L homoserine + CoA in the mitochondria. Homoserine acetyltransferase, encoded by PHATRDRAFT_16499.
- O Acetyl L homoserine + Hydrogen sulfide => Acetate + L-Homocysteine in the cytosol. O-aceytlhomoserine thiol lyase, encoded by PHATRDRAFT_50964.
- Hydrogen sulfide + H+ + L-Serine => L-Cysteine + H2O in the cytosol. L-serine hydro-lyase (adding hydrogen sulfide, L-cysteine-forming), encoded by Cbs.
- S-Adenosyl-L-methionine => 1-Aminocyclopropane-1-carboxylate + 5-Methylthioadenosine + H+ in the chloroplast. Aminocyclopropanecarboxylate synthase, encoded by PHATRDRAFT_51422.
- Hydrogen cyanide + Mercaptopyruvate => Pyruvate + Thiocyanate in the mitochondria. 3-mercaptopyruvate sulfurtransferase (EC 2.8.1.2), encoded by PHATRDRAFT_46040.